Curated chemical-gene interactions, Comparative Toxicogenomics Database
Organism: Mus musculus

Effects on cell and tissue processes:
- the compound inhibits the reaction [INS protein results in increased establishment of protein localization to plasma membrane], in 3T3-L1 Cells (PMID 30591588)
- the compound inhibits the reaction [[INS protein results in increased establishment of protein localization to plasma membrane] which affects the localization of SLC2A4 protein], in 3T3-L1 Cells (PMID 30591588)
- [METTL3 gene mutant form results in decreased abundance of the compound] which results in decreased hematopoietic progenitor cell differentiation (PMID 28869969)
- [Colistin affects methylation] which results in decreased abundance of the compound, in Kidney (PMID 34560125)
- [ALKBH5 protein results in decreased mRNA methylation] which results in decreased abundance of the compound, in Placenta (PMID 34995009)
- [Arsenic results in increased mRNA methylation] which results in increased abundance of the compound, in Lung (PMID 38723480)
- [Arsenic Trioxide results in increased mRNA methylation] which results in increased abundance of the compound, in Liver (PMID 35226250)
- [Isoflurane affects mRNA methylation] which affects the abundance of the compound, in Brain (PMID 35249202)
- rhein promotes the reaction [[Arsenic results in increased mRNA methylation] which results in increased abundance of the compound], in Lung (PMID 38723480)
- [Sevoflurane affects mRNA methylation] which affects the abundance of the compound, in Brain (PMID 35249202)
- [aluminum lactate results in decreased RNA methylation] which results in decreased abundance of the compound, in Hippocampus (PMID 39009234)
- [arsenite affects RNA methylation] which results in increased abundance of the compound, in Lung (PMID 39405678)
- [arsenite affects RNA methylation] which results in increased abundance of the compound, in Lung, Cell Line, Transformed (PMID 39405678)
- [Benzene results in increased RNA methylation] which results in increased abundance of the compound, in Testis (PMID 36306860)
- METTL3 protein affects the reaction [[arsenite affects RNA methylation] which results in increased abundance of the compound], in Lung (PMID 39405678)
- [mono-(2-ethylhexyl)phthalate affects RNA methylation] which results in decreased abundance of the compound, in RAW 264.7 Cells (PMID 31875672)
- shikonin inhibits the reaction [[Benzene results in increased RNA methylation] which results in increased abundance of the compound], in Testis (PMID 36306860)
- [Cadmium results in increased RNA modification] which results in increased abundance of the compound, in Testis (PMID 36084736)
- [Cadmium results in increased RNA modification] which results in increased abundance of the compound, in Spermatocytes, Cell Line, Transformed (PMID 36084736)
- [[Cadmium results in increased RNA modification] which results in increased abundance of the compound] which results in increased methylation of STRA8 mRNA, in Testis (PMID 36084736)
- [[Cadmium results in increased RNA modification] which results in increased abundance of the compound] which results in increased methylation of STRA8 mRNA, in Spermatocytes (PMID 36084736)
- Dietary Fats promotes the reaction [[Cadmium results in increased RNA modification] which results in increased abundance of the compound], in Testis (PMID 36084736)
- Dietary Fats promotes the reaction [[[Cadmium results in increased RNA modification] which results in increased abundance of the compound] which results in increased methylation of STRA8 mRNA], in Testis (PMID 36084736)
- [Dietary Fats results in increased RNA modification] which results in increased abundance of the compound, in Testis (PMID 36084736)
- [[Dietary Fats results in increased RNA modification] which results in increased abundance of the compound] which results in increased methylation of STRA8 mRNA, in Testis (PMID 36084736)
- METTL3 protein affects the reaction [Palmitic Acid promotes the reaction [[[Cadmium results in increased RNA modification] which results in increased abundance of the compound] which results in increased methylation of STRA8 mRNA]], in Spermatocytes (PMID 36084736)
- Palmitic Acid promotes the reaction [[Cadmium results in increased RNA modification] which results in increased abundance of the compound], in Spermatocytes, Cell Line, Transformed (PMID 36084736)
- Palmitic Acid promotes the reaction [[[Cadmium results in increased RNA modification] which results in increased abundance of the compound] which results in increased methylation of STRA8 mRNA], in Spermatocytes (PMID 36084736)
- [Palmitic Acid results in increased RNA modification] which results in increased abundance of the compound, in Spermatocytes, Cell Line, Transformed (PMID 36084736)
- [[Palmitic Acid results in increased RNA modification] which results in increased abundance of the compound] which results in increased methylation of STRA8 mRNA, in Spermatocytes (PMID 36084736)
- phenyl-N-tert-butylnitrone inhibits the reaction [Palmitic Acid promotes the reaction [[Cadmium results in increased RNA modification] which results in increased abundance of the compound]], in Spermatocytes, Cell Line, Transformed (PMID 36084736)

Compound: N-methyladenosine (MeSH C010223)
